MNXR150388: aldoxime,NADPH:oxygen oxidoreductase (adding cysteine)

Reaction: NADP(+) (MNXM5) + S-Alkyl-thiohydroximate (MNXM7753) + 2 H2O (WATER) = Aldoxime (MNXM728812) + O2 (MNXM735438) + L-cysteine (MNXM738068) + NADPH (MNXM738702)
Not balanced or not checked.
Compounds:
- NADP(+) (MNXM5; chebi:58349), C21H25N7O17P3, charge -3, SMILES NC(=O)C1=CC=C[N+]([C@@H]2O[C@H](COP(=O)([O-])OP(=O)([O-])OC[C@H]3O[C@@H](N4C=NC5=C4N=CN=C5N)[C@H](OP(=O)([O-])[O-])[C@@H]3O)[C@@H](O)[C@H]2O)=C1
- S-Alkyl-thiohydroximate (MNXM7753; chebi:80993), C4H7N2O3S*, charge 0, SMILES [*]/C(=N/O)SC[C@H](N)C(=O)O
- H2O (WATER; mnx:WATER), H2O, charge 0, SMILES [H]O[H]
- Aldoxime (MNXM728812; seedM:cpd01729), CH3NO*, charge 1, SMILES [*]/C([H])=[N+](\[H])O[H]
- O2 (MNXM735438; chebi:15379), O2, charge 0, SMILES O=O
- L-cysteine (MNXM738068; chebi:35235), C3H7NO2S, charge 0, SMILES [NH3+][C@@H](CS)C(=O)[O-]
- NADPH (MNXM738702; chebi:57783), C21H26N7O17P3, charge -4, SMILES NC(=O)C1=CN([C@@H]2O[C@H](COP(=O)([O-])OP(=O)([O-])OC[C@H]3O[C@@H](N4C=NC5=C4N=CN=C5N)[C@H](OP(=O)([O-])[O-])[C@@H]3O)[C@@H](O)[C@H]2O)C=CC1
EC numbers: 1.14.-.-

The same reaction in each source database:
- ModelSEED rxn14064 (aldoxime,NADPH:oxygen oxidoreductase (adding cysteine); R08685): NADPH + O2 + H+ + L-Cysteine + Aldoxime = 2 H2O + NADP + S-Alkyl-thiohydroximate
